Olfr1193 (MGI:MGI:3031027)
GO-CAM causal activity model. Organism: Mus musculus.

Annotated activities:
- Or4s2b acts causally upstream of or within G protein-coupled receptor signaling pathway [sequence alignment: PMID 14611657]
- Or4s2b acts causally upstream of or within sensory perception of smell [sequence alignment: PMID 14611657]
- Or4s2b has olfactory receptor activity [sequence alignment: PMID 14611657]
Other statements:
- Or4s2b (located in membrane) [sequence alignment: PMID 14611657]